Uncharacterized protein YdfA (ydfA, UniProt P0ACW8)

Organism: Escherichia coli K-12

Reactions it takes part in
transcriptional regulator => Uncharacterized protein YdfA